Nit1 (MGI:MGI:1350916)
GO-CAM causal activity model. Organism: Mus musculus.

Other statements:
- Nit1 (located in mitochondrion) [PMID 18614015]